Molecular Effects of Environmental Enrichment on Alzheimer’s Disease
The Molecular Effects of Environmental Enrichment on Alzheimer’s Disease. Anthony Kin Yip Liew, et al. Mol Neurobiol. 2022;59(12):7095-7118. PMC9616781, F2

EE promotes the conversion of proNGF to mature NGF (mNGF) through increased plasmin levels. mNGF then binds to tyrosine kinase A (TrkA), which subsequently activates the PI3k-Akt and MAPK/ERK pathway and promotes neurogenesis, cell survival, cell proliferation and increased synaptic plasticity in the basal forebrain. As a result of this conversion, EE also indirectly decreases the activation of the JNK pathway signaling pathway by indirectly reducing proNGF levels (↓) and directly reducing p75NTR levels (↓) in the brain. This results in lower JNK phosphorylation, consequently leading to decreased tau hyperphosphorylation, decreased APP phosphorylation and decreased cell death in the basal forebrain
